CG9459, CG9459 gene product from transcript CG9459-RA (Drosophila melanogaster)

Lipid-related gene in the LIPID MAPS Proteome Database (LMP008911). Gene ID 41213. UniProt Q4V3H4.

Synonyms: CT26804; Dmel\CG9459
Map Location: 85E10-85E10
Catalytic Activity: A very-long-chain acyl-CoA + malonyl-CoA = CoA + a very-long-chain 3-oxoacyl-CoA + CO(2).
Similarity: Belongs to the ELO family.
GO function: fatty acid elongase activity (ISS)
GO process: fatty acid elongation (ISS)
GO component: integral component of membrane (IEA)
Domains: ELO family